Organism: Sinorhizobium meliloti 1021
Source: CollecTF

Activated targets (4):
- SMc00168: site ACAAATCTATTGGGAAAAAATGAG at NC_003047.1:1996752-1996775, EMSA, Hydroxyl-radical footprinting, qRT-PCR [RNA], Site directed mutagenesis, PMID 17384071
- SMc03150: site AACCCGTAAAAACCAAGGGG at NC_003047.1:3177551-3177570, Consensus search, EMSA, GFP Promoter Fusion, PMID 23687265
- SMc04237: site TCCCCTTAAATGGCGGGGTT at NC_003047.1:2064419-2064438, Consensus search, EMSA, GFP Promoter Fusion, PMID 23687265
- SMc03899: site ACTCCGAGTTTTTGCAGGTT at NC_003047.1:3568554-3568573, Consensus search, EMSA, GFP Promoter Fusion, Site directed mutagenesis, PMID 23687265

Repressed targets (7):
- SMc04114: site CCCCCGCTAAATTCAGGGTA at NC_003047.1:160627-160646, Beta-gal reporter assay, DNAse footprinting, EMSA, Multiple sequence alignment (MSA), PMID 24509921
- SMc01110: site CCCCTAAAATTGCATAGTGG at NC_003047.1:445304-445323, Consensus search, EMSA, GFP Promoter Fusion, PMID 23687265
- SMc01524: site TTCCCGGATATTCATTGAAA at NC_003047.1:2610276-2610295, Consensus search, EMSA, GFP Promoter Fusion, PMID 23687265
- SMc02378: site AACCCATCAATTATTTGTGT at NC_003047.1:1132187-1132206, Consensus search, EMSA, GFP Promoter Fusion, PMID 23687265
- SMc03864: site TCCCCATAGATTTTATGACA at NC_003047.1:3527869-3527888, Consensus search, EMSA, GFP Promoter Fusion, PMID 23687265
- SMc04246: site TGCCGTACGTTTATGAGGGA at NC_003047.1:2071328-2071347, Consensus search, EMSA, GFP Promoter Fusion, PMID 23687265
- SMc04059: site TTCCCATTAGAAGCCACGGG at NC_003047.1:3063620-3063639, Consensus search, EMSA, GFP Promoter Fusion, PMID 23687265

Targets with no stated sign (8):
- SMc01585: site AACCCATCACTCTTACTGTG at NC_003047.1:2520755-2520774, Consensus search, EMSA, GFP Promoter Fusion, PMID 23687265
- SMc05009: site TACCCCCATTTCTTGCAGGG at NC_003047.1:2594937-2594956, Consensus search, EMSA, GFP Promoter Fusion, PMID 23687265
- SMc01711: site CCCCTAAAATTGTTTTGGTT at NC_003047.1:493622-493641, Consensus search, EMSA, GFP Promoter Fusion, PMID 23687265
- SMc03149: site ATCCTATAAAAGATGAAGGG at NC_003047.1:3178486-3178505, Consensus search, EMSA, GFP Promoter Fusion, PMID 23687265
- SMc04032: site CGCCCAGCTATAAGAAGTGA at NC_003047.1:3036105-3036124, Consensus search, EMSA, GFP Promoter Fusion, PMID 23687265
- SMc04232: site ACCCCCTTTTTTTAGTGGTA at NC_003047.1:2058913-2058932, Consensus search, EMSA, GFP Promoter Fusion, PMID 23687265
- SMc04258: site AGCCCCGCACTTTGACGGGG at NC_003047.1:2087714-2087733, Consensus search, EMSA, GFP Promoter Fusion, PMID 23687265
- SMc02727: site ACCCCTAGATTTATATTGAC at NC_003047.1:2578427-2578446, Consensus search, EMSA, GFP Promoter Fusion, PMID 23687265

Regulon: ExpR regulon
Regulator gene: Q92L12
